Organism: Helicobacter pylori (strain DSM 105292 / G27)

Sub-pathway: CoA from (R)-pantothenate
Step 4 of 5: Phosphopantetheine adenylyltransferase, gene coaD (HPG27_1398), UniProt B5Z994, EC 2.7.7.3
  (R)-4'-phosphopantetheine + ATP + H(+) = 3'-dephospho-CoA + diphosphate [RHEA:19801]
  Cofactors: Mg(2+)
  Location: Cytoplasm
  Function: Reversibly transfers an adenylyl group from ATP to 4'-phosphopantetheine, yielding dephospho-CoA (dPCoA) and pyrophosphate.
  Evidence for the pathway: by sequence model

Pathway: coenzyme A biosynthesis (cofactor biosynthesis) in Helicobacter pylori (strain DSM 105292 / G27).
